Organism: Yersinia pseudotuberculosis serotype IB (strain PB1/+)

Sub-pathway: acetyl-CoA from acetate
Step 1 of 2: Acetate kinase, gene ackA (YPTS_2691), UniProt B2K830, EC 2.7.2.1
  acetate + ATP = acetyl phosphate + ADP [RHEA:11352]
  Cofactors: Mg(2+), Mn(2+)
  Location: Cytoplasm
  Evidence for the pathway: by sequence model

Pathway: acetyl-CoA biosynthesis (metabolic intermediate biosynthesis) in Yersinia pseudotuberculosis serotype IB (strain PB1/+).
